Reaction: acetyl xylan (CHEBI:134431) + water (CHEBI:15377) => (1->4)-beta-D-xylan (CHEBI:15447) + acetic acid (CHEBI:15366)

Mechanism proposal 1 (rating 3 of 3): It is proposed that the deacetylation reaction occurs via the classical Ser-His-Asp nucleophilic substitution reaction mechanism in which the catalytic serine (Ser90) forms a covalent aduct with the substrate. The oxyanion hole is composed of the main chain amide and side chain of Thr13.
Step 1. 
References: (PMID:11243887); (PMID:11134051); (PMID:10089308)

Catalytic residues:
- Ser117 (Ser90 in PDB 1bs9 chain A, CATH 3.40.50.1820): covalent catalysis, proton shuttle (general acid/base)
- Thr40 (Thr13 in PDB 1bs9 chain A, CATH 3.40.50.1820): electrostatic stabiliser
- Thr40 (Thr13 in PDB 1bs9 chain A, CATH 3.40.50.1820), main-N: electrostatic stabiliser
- Asp202 (Asp175 in PDB 1bs9 chain A, CATH 3.40.50.1820): modifies pKa
- Gln118 (Gln91 in PDB 1bs9 chain A, CATH 3.40.50.1820): steric role
- His214 (His187 in PDB 1bs9 chain A, CATH 3.40.50.1820): proton shuttle (general acid/base)

The enzyme is acetylxylan esterase (EC 3.1.1.72), M-CSA entry 431. Reference protein: axe-2 (O59893) of Talaromyces purpureogenus (Soft rot fungus) (Penicillium purpureogenum).
Enzymes which deacetylate the main component of plane cell wall hemicelluloses (xylan). Xylan is composed of a linear chain of beta(1-4)glycosidic-linked xylopyranoses, having various substitutions at carbon 2 and 3 positions (including acetyl groups). Biodegradation of xylan is a complex process catalysed by several fungal and bacterial enzymes. Although the linear chain is cleaved by endoxylanases and beta-xylosidases, acetylxylan esterases (AXE)1 hydrolyse O-acetyl substitutions of-xylopyranose moieties.
